Sterols
Homo sapiens, Comparative Toxicogenomics Database, MeSH D013261

Interactions in context:
- ABCG5 protein affects the export of Sterols (PMID 15737409)
- ABCG8 protein affects the export of Sterols (PMID 15737409)
- Sterols analog inhibits the reaction [CXCL8 protein binds to CXCR1 protein] (PMID 10843593)
